adenosine ribonucleotides de novo biosynthesis

Organism: Escherichia coli K-12 MG1655
Source: EcoCyc 27.1

Identifier: PWY-7219
Pathway class: Purine Riboucleotides De Novo Biosynthesis
Part of: superpathway of adenosine nucleotides de novo biosynthesis II
Linked pathways: ADP -> ATP biosynthesis; L-aspartate -> L-aspartate biosynthesis; IMP -> Inosine-5'-phosphate Biosynthesis

Reactions in order:
1. L-aspartate + IMP + GTP => 2 H+ + adenylo-succinate + phosphate + GDP (EC 6.3.4.4; ADENYLOSUCCINATE-SYNTHASE-RXN)
   enzyme: adenylosuccinate synthetase, encoded by purA (b4177); cofactors: Mg2+; inhibited by Zn2+, ppGpp (competitive), ppGp (competitive); Km GTP 11 µM, GTP 22 µM, GTP 26 µM, GTP 38 µM, GTP 53.5 µM, GTP 190 µM, IMP 20 µM, IMP 21 µM, IMP 24 µM, IMP 27.8 µM, IMP 28 µM, IMP 47 µM, IMP 54 µM, IMP 59.6 µM, IMP 66 µM, IMP 70 µM, L-aspartate 10 µM, L-aspartate 230 µM, L-aspartate 191 µM, IMP 24.3 µM, GTP 22.1 µM; kcat GTP 0.096 /s, GTP 0.96 /s, GTP 1.4 /s, GTP 1.59 /s, GTP 2.94 /s, IMP 1 /s; evidence: experimental, PMID 6117328, 3038024, 2108156, 2061308, 1733940, 8179335, 7929056, 7768911, 7797548, 9202000, 16981730. Note: Early kinetic and enzyme inhibition studies were done with enzyme purified from E. coli B, e.g. [PMID 14002128, 4896485, 372184]. Nuclotides such as GDP, GMP, AMP, and dGMP act as competitive inhibitors with respect to GTP, but non-competitive inhibition with IMP and aspartate. In contrast, adenylosuccinate was a competitive inhibitor with respect to IMP.  Inhibition by ppGpp and ppGp is noncompetitive with respect to GTP and competitive with respect to IMP [PMID 6117328].
2. adenylo-succinate => fumarate + AMP (EC 4.3.2.2; AMPSYN-RXN)
   enzyme: adenylosuccinate lyase, encoded by purB (b1131); Km adenylo-succinate 3.7 µM; evidence: experimental, PMID 8969519
3. AMP + ATP <=> 2 ADP (EC 2.7.4.3; ADENYL-KIN-RXN)
   enzyme: adenylate kinase, encoded by adk (b0474); cofactors: Mg2+; activated by Mg2+; inhibited by PTSH-PHOSPHORYLATED (allosteric), 5',5'''-diadenosine pentaphosphate, Bz2ATP (competitive); Km AMP 46.8 µM, ATP 63 µM, AMP 38 µM, ATP 46 µM, ADP 92 µM; kcat ATP 360 /s; evidence: experimental, PMID 6259132, 6311616, 6313692, 6086608, 3016722, 3027060, 2844237, 2542263, 2223775, 2223776, 1748642, 8955362, 19029291, 22963267, 28634232, 28715177, 31097595. Note: The enzyme was first purified from E. coli B [PMID 4570468, 231655, 6277367].   AMP was thought to competitively inhibit adenylate kinase activity [PMID 8955362], but later experiments showed that the effect was due to activation by Mg2+, which is required to bind before AMP [PMID 19029291].

Genes (3): purA, purB, adk
